Hoxa7: innate immunity interactions
Curated in InnateDB. Organism: Mus musculus.

Hoxa7 interacts with Pcgf2 (physical association; Hoxa7 dna). chromatin immunoprecipitation assay, T-helper 2 cell, spleen, PMID 21624129